guaiacol biosynthesis

Organisms with evidence: Nicotiana tabacum, Solanum lycopersicum, Solanum pennellii
Source: MetaCyc

Identifier: PWY18C3-23
Pathway class: Volatile Benzenoid Biosynthesis
Linked pathways: guaiacol -> phenylpropanoid volatiles glycoconjugation (tomato)
Expected taxonomic range: Eukaryota; Bacteria
Expected taxonomic range: Eukaryota; Bacteria

Reactions in order:
1. S-adenosyl-L-methionine + catechol => guaiacol + S-adenosyl-L-homocysteine + H+ (EC 2.1.1.6; RXN18C3-60)
   enzyme: catechol O-methyltransferase [Nicotiana tabacum], encoded by OMT (Q42949)
   enzyme: catechol O-methyltransferase, gene not recorded
   enzyme: catechol O-methyltransferase [Solanum lycopersicum], encoded by CTOMT1 (K4CX40)
   enzyme: catecho O-methyltransferase [Solanum pennellii], encoded by CTOMT1

Genes (2): OMT, CTOMT1
